Relations between molecules in a Homo sapiens pathway from Biofactoid.
Pathway Commons derived these pairs by rule from the database's reactions. Any PMIDs belong to those reactions, and may not test the pair.

PICK1 interacts with SORL1.

Genes (2): PICK1, SORL1

Pathway: The adaptor protein PICK1 targets the sorting receptor SorLA.